Organism: Homo sapiens
Source: PanglaoDB, cell type

Members (51):
1. ACAN, AGER, ATF4, ATRX, BMP2, CHAD, CHODL, COL10A1, COL11A1, COL2A1, COL6A1, COL9A1, COL9A3, COMP, CREB3L2, CRTAC1, CTNNB1, CYTL1, DLK1, EMP1, FGF18, GADD45B, GLI3, HAPLN1, IGF2, IL10RA, LCN2, LUM, MATN1, MATN3, MGP, MIA, MMP13, NOG, PBX3, PRG4, PTHLH, RUNX2, RUNX3, S100A8, S100A9, SCRG1, SDC3, SHOX, SMO, SOX6, STAT1, TCF4, TNC, VDR
2. VEGFA

Category: Chondrocytes